Fbl (MGI:MGI:95486)
GO-CAM causal activity model. Organism: Mus musculus.

Annotated activities:
- Fbl acts causally upstream of or within sno(s)RNA metabolic process [mutant phenotype: PMID 14612397]
Other statements:
- Fbl (located in Cajal body) [direct assay: PMID 7768196]
- Fbl (located in granular component (part of fibroblast)) [direct assay: PMID 15485902]
- Fbl (located in nucleolus (part of fibroblast)) [direct assay: PMID 14612397]
- Fbl (located in nucleolus (part of oocyte)) [direct assay: PMID 16855206]
- Fbl (located in nucleolus) [direct assay: PMID 12714744]